Peptidoglycan biosynthesis in Staphylococcus epidermidis (strain ATCC 35984 / DSM 28319 / BCRC 17069 / CCUG 31568 / BM 3577 / RP62A)

Class: Cell wall biogenesis

Member: D-alanine--D-alanine ligase, gene ddl (SERP1690), UniProt Q5HMD8, EC 6.3.2.4
  2 D-alanine + ATP = D-alanyl-D-alanine + ADP + phosphate + H(+) [RHEA:11224]
  Cofactors: Mg(2+), Mn(2+)
  Location: Cytoplasm
  Evidence for the pathway: by sequence model
Member: Monofunctional glycosyltransferase, gene mgt (SERP1412), UniProt Q5HN60, EC 2.4.99.28
  [GlcNAc-(1->4)-Mur2Ac(oyl-L-Ala-gamma-D-Glu-L-Lys-D-Ala-D-Ala)](n)-di-trans,octa-cis-undecaprenyl diphosphate + beta-D-GlcNAc-(1->4)-Mur2Ac(oyl-L-Ala-gamma-D-Glu-L-Lys-D-Ala-D-Ala)-di-trans,octa-cis-undecaprenyl diphosphate = [GlcNAc-(1->4)-Mur2Ac(oyl-L-Ala-gamma-D-Glu-L-Lys-D-Ala-D-Ala)](n+1)-di-trans,octa-cis-undecaprenyl diphosphate + di-trans,octa-cis-undecaprenyl diphosphate + H(+) [RHEA:23708]
  Location: Cell membrane; Single-pass membrane protein
  Function: Peptidoglycan polymerase that catalyzes glycan chain elongation using lipid-linked disaccharide-pentapeptide as the substrate.
  Evidence for the pathway: by sequence model
Member: Phospho-N-acetylmuramoyl-pentapeptide-transferase, gene mraY (SERP0747), UniProt Q5HQ10, EC 2.7.8.13
  UDP-N-acetyl-alpha-D-muramoyl-L-alanyl-gamma-D-glutamyl-L-lysyl-D-alanyl-D-alanine + di-trans,octa-cis-undecaprenyl phosphate = Mur2Ac(oyl-L-Ala-gamma-D-Glu-L-Lys-D-Ala-D-Ala)-di-trans,octa-cis-undecaprenyl diphosphate + UMP [RHEA:21920]
  Cofactors: Mg(2+)
  Location: Cell membrane; Multi-pass membrane protein
  Evidence for the pathway: by sequence model
Member: UDP-N-acetylglucosamine 1-carboxyvinyltransferase 1, gene murA1 (SERP1706), UniProt Q5HMC2, EC 2.5.1.7
  phosphoenolpyruvate + UDP-N-acetyl-alpha-D-glucosamine = UDP-N-acetyl-3-O-(1-carboxyvinyl)-alpha-D-glucosamine + phosphate [RHEA:18681]
  Location: Cytoplasm
  Function: Cell wall formation. Adds enolpyruvyl to UDP-N-acetylglucosamine.
  Evidence for the pathway: by sequence model
Member: UDP-N-acetylglucosamine 1-carboxyvinyltransferase 2, gene murA2 (SERP1731), UniProt Q5HM98, EC 2.5.1.7
  phosphoenolpyruvate + UDP-N-acetyl-alpha-D-glucosamine = UDP-N-acetyl-3-O-(1-carboxyvinyl)-alpha-D-glucosamine + phosphate [RHEA:18681]
  Location: Cytoplasm
  Function: Cell wall formation. Adds enolpyruvyl to UDP-N-acetylglucosamine.
  Evidence for the pathway: by sequence model
Member: UDP-N-acetylenolpyruvoylglucosamine reductase, gene murB (SERP0405), UniProt Q5HQZ1, EC 1.3.1.98
  UDP-N-acetyl-alpha-D-muramate + NADP(+) = UDP-N-acetyl-3-O-(1-carboxyvinyl)-alpha-D-glucosamine + NADPH + H(+) [RHEA:12248]
  Cofactors: FAD
  Location: Cytoplasm
  Evidence for the pathway: by sequence model
Member: UDP-N-acetylmuramate--L-alanine ligase, gene murC (SERP1300), UniProt Q5HNG9, EC 6.3.2.8
  UDP-N-acetyl-alpha-D-muramate + L-alanine + ATP = UDP-N-acetyl-alpha-D-muramoyl-L-alanine + ADP + phosphate + H(+) [RHEA:23372]
  Location: Cytoplasm
  Evidence for the pathway: by sequence model
Member: UDP-N-acetylmuramoylalanine--D-glutamate ligase, gene murD (SERP0748), UniProt Q5HQ09, EC 6.3.2.9
  UDP-N-acetyl-alpha-D-muramoyl-L-alanine + D-glutamate + ATP = UDP-N-acetyl-alpha-D-muramoyl-L-alanyl-D-glutamate + ADP + phosphate + H(+) [RHEA:16429]
  Location: Cytoplasm
  Evidence for the pathway: by sequence model
Member: UDP-N-acetylmuramoyl-L-alanyl-D-glutamate--L-lysine ligase, gene murE (SERP0607), UniProt Q5HQE6, EC 6.3.2.7
  UDP-N-acetyl-alpha-D-muramoyl-L-alanyl-D-glutamate + L-lysine + ATP = UDP-N-acetyl-alpha-D-muramoyl-L-alanyl-gamma-D-glutamyl-L-lysine + ADP + phosphate + H(+) [RHEA:17969]
  Location: Cytoplasm
  Function: Catalyzes the addition of L-lysine to the nucleotide precursor UDP-N-acetylmuramoyl-L-alanyl-D-glutamate (UMAG) in the biosynthesis of bacterial cell-wall peptidoglycan.
  Evidence for the pathway: by sequence model
Member: UDP-N-acetylglucosamine--N-acetylmuramyl-(pentapeptide) pyrophosphoryl-undecaprenol N-acetylglucosamine transferase, gene murG (SERP0993), UniProt Q5HPC0, EC 2.4.1.227
  Mur2Ac(oyl-L-Ala-gamma-D-Glu-L-Lys-D-Ala-D-Ala)-di-trans,octa-cis-undecaprenyl diphosphate + UDP-N-acetyl-alpha-D-glucosamine = beta-D-GlcNAc-(1->4)-Mur2Ac(oyl-L-Ala-gamma-D-Glu-L-Lys-D-Ala-D-Ala)-di-trans,octa-cis-undecaprenyl diphosphate + UDP + H(+) [RHEA:23192]
  Location: Cell membrane; Peripheral membrane protein; Cytoplasmic side
  Evidence for the pathway: by sequence model
Member: Glutamate racemase, gene murI (SERP0733), UniProt Q5HQ24, EC 5.1.1.3
  L-glutamate = D-glutamate [RHEA:12813]
  Evidence for the pathway: by sequence model
Member: Peptidoglycan editing factor PgeF, gene pgeF (SERP0752), UniProt Q5HQ05, EC 3.5.-.-
  Cofactors: Cu(2+), Zn(2+)
  Location: Cytoplasm
  Function: Proofreading amidase that contributes to the maintenance of cell wall composition and integrity (By similarity). It prevents the mis-incorporation of both L-serine and glycine containing precursors into the peptidoglycan (PG) sacculi (By similarity). Acts by hydrolyzing UDP-N-acetylmuramoyl-L-serine (UDP-MurNAc-L-Ser) to release L-serine and UDP-N-acetylmuramoyl-glycine (UDP-MurNAc-Gly) to release glycine, thereby preventing the mis-incorporation of these amino acids into the PG and ensuring that only the correct PG precursor, UDP-MurNAc-L-Ala, is incorporated (By similarity).
  Evidence for the pathway: by similarity
